T-box(Ile) regulon
Bacillus halodurans C-125, RegPrecise 3

Biological process: Amino acid metabolism
Effector: Ile-tRNA
Regulator family: RF00230
Regulog: T-box(Ile) - Bacillales
Regulator type: RNA regulatory element
Size: 1 genes in 1 operons
Method: comparative genomics reconstruction; positions are relative to the first gene's start codon

Regulated operons:
Operon ileS
  Element: ACAATGGACGATGAG... at -330 (score 104.6)
  ileS (BH2545): Isoleucyl-tRNA synthetase (EC 6.1.1.5)
